Ortholog: ubiquitin carboxyl-terminal hydrolase 9/13
KEGG ortholog K11872
Symbol: UBP9_13
EC: 3.4.19.12

## Functional classification
  KEGG Orthology (KO) > Brite Hierarchies > Protein families: metabolism > Peptidases and inhibitors
  KEGG Orthology (KO) > Brite Hierarchies > Protein families: genetic information processing > Ubiquitin system
  Enzymes > 3. Hydrolases > 3.4  Acting on peptide bonds (peptidases) > 3.4.19  Omega peptidases > 3.4.19.12  ubiquitinyl hydrolase 1
  Peptidases and inhibitors > Cysteine peptidases > Family C19: ubiquitin-specific protease family
  Ubiquitin system > Deubiquitinating enzyme (DUB) > Ubiquitin-specific proteases (UBPs) > UBP/USP

## Genes in model organisms
  Saccharomyces cerevisiae (budding yeast): UBP13, UBP9
  Schizosaccharomyces pombe (fission yeast): ubp9

## Cross-references
  GO: 0004843

## References
  Kouranti I et al. A global census of fission yeast deubiquitinating enzyme localization and interaction networks reveals distinct compartmentalization profiles and overlapping functions in endocytosis and polarity. PLoS Biol 8:e1000471 (2010) doi:10.1371/journal.pbio.1000471
